AXIN2
Type: protein
Organism: Homo sapiens
Identifier: Q9Y2T1
Protein name: Axin-2

Curated causal relations that act on it:
1. XAV939 (chemical) up-regulates AXIN2 (indirect).
  Evidence (PMID 19759537; Homo sapiens): Using a quantitative chemical proteomic approach, we discovered that xav939 stabilizes axin by inhibiting the poly-adp-ribosylating enzymes tankyrase 1 and tankyrase 2
2. PLK1 (Serine/threonine-protein kinase PLK1) up-regulates the activity of AXIN2 by phosphorylation at Ser311 (SDALTDDsMSMTDSS).
  Evidence (PMID 26438599; Homo sapiens, PC-3 cell): Plk1 phosphorylates axin2 at Ser311.
3. TNKS (Poly [ADP-ribose] polymerase tankyrase-1) destabilizes AXIN2 by ADP-ribosylation.
  Evidence (PMID 19759537; Homo sapiens, HEK-293 cell): Together, these findings are consistent with the hypothesis that TNKS promotes the ubiquitination and degradation of axin, which may be mediated, at least in part, through the direct PARsylation of axin.
4. TNKS2 (Poly [ADP-ribose] polymerase tankyrase-2) destabilizes AXIN2 by ADP-ribosylation.
  Evidence (PMID 19759537; Homo sapiens, HEK-293 cell): Together, these findings are consistent with the hypothesis that TNKS promotes the ubiquitination and degradation of axin, which may be mediated, at least in part, through the direct PARsylation of axin.
5. hsa-miR-582-3p (microRNA) represses the expression of AXIN2 by post transcriptional regulation.
  Evidence (PMID 26468775; Homo sapiens, NCI-H1703 cell): MiR-582-3p directly targets multiple negative regulators of the Wnt pathway.   Overall, our results demonstrate that miR-582-3p activates Wnt signalling by targeting AXIN2, DKK3 and SFRP1 enhances stem cell-like traits; and leads to tumour recurrence and poor prognosis in NSCLC patients.
6. FHIT (Bis(5'-adenosyl)-triphosphatase) represses the expression of AXIN2 by transcriptional regulation (indirect).
  Evidence (PMID 18077326; Homo sapiens): In binding to the beta-catenin c-terminal domain, fhit represses transcription of target genes such as cyclin d1, axin2, mmp-14, and survivin.
7. RNF146 (E3 ubiquitin-protein ligase RNF146) down-regulates the quantity of AXIN2 by ubiquitination.
  Evidence (PMID 21799911; Homo sapiens, HEK-293 cell): By RNAi screening, we identified the RNF146 RING-type ubiquitin E3 ligase as a positive regulator of Wnt signaling that operates with tankyrase to maintain low steady-state levels of Axin proteins.
8. RNF146 (E3 ubiquitin-protein ligase RNF146) destabilizes AXIN2 by ubiquitination.
  Evidence (PMID 21478859; Homo sapiens, HEK-293 cell): Here, we identify RNF146, a RING-domain E3 ubiquitin ligase, as a positive regulator of Wnt signalling. RNF146 promotes Wnt signalling by mediating tankyrase-dependent degradation of axin. Mechanistically, RNF146 directly interacts with poly(ADP-ribose) through its WWE domain, and promotes degradation of PARsylated proteins. Using proteomics approaches, we have identified BLZF1 and CASC3 as further substrates targeted by tankyrase and RNF146 for degradation.
9. TNKS (Poly [ADP-ribose] polymerase tankyrase-1) destabilizes AXIN2 by ubiquitination.
  Evidence (PMID 19759537; Homo sapiens): Both tankyrase isoforms interact with a highly conserved domain of axin and stimulate its degradation through the ubiquitin-proteasome pathway.
10. TNKS2 (Poly [ADP-ribose] polymerase tankyrase-2) down-regulates AXIN2 by ubiquitination.
  Evidence (PMID 19759537; Homo sapiens): Both tankyrase isoforms interact with a highly conserved domain of axin and stimulate its degradation through the ubiquitin-proteasome pathway.